Pathway figure: Potential fate of extracellular 8-oxodG, and 8-oxoGua, by metabolic salvage pathways
Paper: Sources of Extracellular, Oxidatively-Modified DNA Lesions: Implications for Their Measurement in Urine. Marcus S. Cooke, et al. J Clin Biochem Nutr. 2009 Nov;45(3):255-270. PMC2771246, F3
Text mining of the figure suggests these Homo sapiens genes: ROR1, CMPK2, ROR2, TAC1, PNPT1

Caption: Potential fate of extracellular 8-oxodG, and 8-oxoGua, by metabolic salvage pathways. Neither 8-oxodG, nor 8-oxodGMP can be phosphorylated, as they are not substrates for deoxynucleoside kinase, or guanylate kinase, respectively. Therefore the alternative pathway, discussed by Hah et al. [], relies upon degradation of extracellular 8-oxodG to 8-oxoGua, perhaps by purine nucleoside phosphorylase (PNP). 6-Hydroxypurine phosphoribosyltransferase (HGPRTase) can catalyse the formation of 8-oxoguanosine monophosphate, providing a route for the oxidised moiety, via nucleoside-phosphate kinase (NPK) and nucleoside-diphosphate kinase (NDK), to be incorporated into RNA. In this model ribonucleoside-diphosphate reductase (RDR) is responsible for the conversion of 8-oxoguanine-containing ribonucleotides to deoxyribonucleotide equivalents. Nucleoside-diphosphate kinase then catalyses the phosphorylation of 8-oxodGDP to 8-oxo-7,8-dihydro-2'-deoxyguanosine triphosphate, a substrate for DNA polymerases for incorporation into DNA. Potential sources of extracellular 8-oxodG and 8-oxoGua are indicated (diet, death, DNA repair) contributions from which may have profound implications for the cell, and our understanding of what measurement of these biomarkers of oxidative stress really means.
